# cystatin-C
KEGG ortholog K13899
Symbol: CST3

[Pathways]
- Salivary secretion (map04970)

[Diseases]
- Age-related macular degeneration (H00821)
- Cerebral amyloid angiopathy (H01185)
- Autosomal dominant adult-onset leukodystrophy without amyloid angiopathy (H02960)

[Functional classification]
- KEGG Orthology (KO) > Brite Hierarchies > Protein families: metabolism > Peptidases and inhibitors
- KEGG Orthology (KO) > Brite Hierarchies > Protein families: signaling and cellular processes > Exosome
- Peptidases and inhibitors > Peptidase inhibitors > Family I25: cystatin family
- Exosome > Exosomal proteins > Exosomal proteins of other body fluids (saliva and urine)

[Genes in model organisms]
- Homo sapiens (human): CST3
- Mus musculus (house mouse): Cst3
- Rattus norvegicus (rat): Cst3
- Danio rerio (zebrafish): zgc:163030, cst3

[Cross-references]
- GO: 0004869

[References]
- Abrahamson M et al. Molecular cloning and sequence analysis of cDNA coding for the precursor of the human cysteine proteinase inhibitor cystatin C. FEBS Lett 216:229-33 (1987) PMID:3495457
- Bobek LA and Levine MJ. Cystatins--inhibitors of cysteine proteinases. Crit Rev Oral Biol Med 3:307-32 (1992) PMID:1391414
